RND1 (Homo sapiens): relations recorded in Comparative Toxicogenomics Database
Gene-to-gene relations here were derived automatically, often by joining two papers through a shared chemical. They need not mean that one gene acts on the other.

RND1 has its expression controlled by EGF [PMID 24758408]; GPER1 [PMID 19153601]; NOG [PMID 27188386]; TNF.
RND1 is affected by (-)-epigallocatechin 3-gallate [PMID 22079256]; 15-acetyldeoxynivalenol [PMID 23792671]; 17beta-estradiol [PMID 19153601, 19619570, 24758408, 28711546]; 2,3,7,8-tetrachlorodibenzodioxine [PMID 19619570, 20106945, 21570461, 21632981, 22298810, 22903824]; Chitosamine [PMID 18173918]; Copper [PMID 20971185]; Glucosamine [PMID 18173918]; Licochalcone B [PMID 33647349]; N(alpha)-methyl-L-tryptophan [PMID 31054353]; N-Nitrosopyrrolidine [PMID 32234424]; Resveratrol [PMID 23557933]; S-(1,2-dichlorovinyl)-L-cysteine [PMID 33725128, 35811015]; Selenium [PMID 19244175]; Silver [PMID 26014281, 27131904]; Zinc deficiency [PMID 18593933]; acetaldehyde [PMID 23416264]; acrylamide [PMID 32763439]; afimoxifene [PMID 19153601, 21233418]; aflatoxin B1 [PMID 20106945]; aristolochic acid A [PMID 33212167]; benzo[a]pyrene [PMID 27901495]; bisphenol A [PMID 24586524, 25181051, 36232920]; cadmium dichloride [PMID 25596134]; calcitriol [PMID 26485663]; cidofovir anhydrous [PMID 25596134].
RND1 is affected by cisplatin [PMID 27392435]; clothianidin [PMID 29044138]; crocidolite asbestos [PMID 25351596]; cyclosporin A [PMID 20106945, 23558518, 25562108, 25596134]; dioxygen [PMID 25596134]; dorsomorphin [PMID 27188386]; estrogen [PMID 21233418]; formaldehyde [PMID 23649840]; leflunomide [PMID 28988120]; lipopolysaccharide [PMID 35811015]; methyl methanesulfonate [PMID 23649840]; methylisothiazolinone [PMID 31629900]; paracetamol [PMID 21420995, 29067470]; poly(ethylene glycol) [PMID 24888373]; potassium chromate [PMID 22079256]; protein kinase inhibitor [PMID 28003376]; quercetin [PMID 21632981]; resorcinol [PMID 22623647]; silicon dioxide [PMID 25351596, 25895662]; sodium dodecyl sulfate [PMID 31734321]; tebuconazole [PMID 30458266]; trichostatin A [PMID 24935251, 26272509, 27188386, 28542535]; urethane [PMID 28818685]; valproic acid [PMID 15901671, 23179753, 24935251, 26272509, 27188386, 29154799]; zoledronic acid [PMID 24714768, 25596134].